Organism: Homo sapiens
Source: PhosphoSitePlus regulatory sites

Modified sites with a known effect (27):
- T5 phosphorylation: ___MPPKtPRKTAAT | function: protein stabilization | process: carcinogenesis, inhibited | PMID 37865915
- S230 phosphorylation: LDYFIKLsPPMLLKE | function: protein stabilization | process: carcinogenesis, inhibited | PMID 37865915
- S249 phosphorylation: AVIPINGsPRTPRRG | function: protein degradation; protein stabilization; acetylation; molecular association, regulation; activity, inhibited; phosphorylation; activity, induced; ubiquitination | process: cell cycle regulation; carcinogenesis, induced; carcinogenesis, inhibited; cell growth, inhibited; transcription, induced; transcription, altered; signaling pathway regulation; cell growth, induced; apoptosis, inhibited; transcription, inhibited | protein binding: BRD4 (disrupted); E2F1 (disrupted); E2F1 (induced); TRIM24 (disrupted); EID1 (disrupted); HDAC5 (disrupted) | note: regulates the AKT signaling pathway | PMID 17599043; 17996702; 22279936; 27642049; 33419772; 35023164; 36274096; 36637424; 37865915; 38514847
- T252 phosphorylation: PINGSPRtPRRGQNR | function: protein degradation; protein stabilization; acetylation; molecular association, regulation; activity, inhibited; phosphorylation; activity, induced; ubiquitination | process: cell cycle regulation; carcinogenesis, induced; carcinogenesis, inhibited; cell growth, inhibited; transcription, induced; transcription, altered; signaling pathway regulation; cell growth, induced; apoptosis, inhibited; transcription, inhibited | protein binding: BRD4 (disrupted); E2F1 (induced); TRIM24 (disrupted); EID1 (disrupted); HDAC5 (disrupted) | note: regulates the AKT signaling pathway | PMID 17599043; 17996702; 22279936; 27642049; 33419772; 36274096; 36637424; 37865915; 38514847
- T356 phosphorylation: DSFETQRtPRKSNLD | function: protein stabilization; molecular association, regulation | process: carcinogenesis, induced; carcinogenesis, inhibited; cell growth, induced; apoptosis, inhibited | protein binding: E2F1 (disrupted) | PMID 20223825; 22279936; 26265441; 37865915
- T373 phosphorylation: VNVIPPHtPVRTVMN | domain RB_A | function: protein stabilization; molecular association, regulation | process: carcinogenesis, inhibited | protein binding: E2F1 (disrupted) | PMID 20223825; 37865915
- S567 phosphorylation: SLAWLSDsPLFDLIK | domain RB_A | function: protein degradation; molecular association, regulation; activity, inhibited | process: cell growth, induced; apoptosis, induced; apoptosis, inhibited | protein binding: MDM2 (induced) | note: dephosphorylation of Rb induced cell death | PMID 12646568; 20871633; 22279936; 31163228
- S608 phosphorylation: TAADMYLsPVRSPKK | function: molecular association, regulation; protein conformation | process: cell cycle regulation; cell growth, induced; apoptosis, inhibited | protein binding: E2F1 (disrupted); RAF1 (induced) | PMID 20223825; 22279936; 27331409; 9315635
- S612 phosphorylation: MYLSPVRsPKKKGST | function: protein stabilization; molecular association, regulation; protein conformation | process: carcinogenesis, inhibited; cell differentiation, induced; apoptosis, induced; transcription, altered | protein binding: E2F1 (disrupted); E2F1 (induced) | PMID 17380128; 20223825; 24466208; 37865915; 9315635
- K720 sumoylation: KVKNIDLkFKIIVTA | domain RB_B | function: protein stabilization; molecular association, regulation | process: cell growth, induced; transcription, inhibited | protein binding: lamin A/C (induced) | PMID 15806172; 27270425
- S758 phosphorylation: SIIVFYNsVFMQRLK | function: molecular association, regulation; protein conformation | process: carcinogenesis, induced; cell growth, induced; apoptosis, inhibited; transcription, inhibited | protein binding: NFkB-p65 (disrupted) | PMID 35950917
- R775 dimethylation: ILQYASTrPPTLSPI | domain Rb_C | function: phosphorylation | process: cell cycle regulation; transcription, inhibited | PMID 25348716
- S780 phosphorylation: STRPPTLsPIPHIPR | domain Rb_C | function: protein degradation; protein stabilization; molecular association, regulation; activity, inhibited | process: cell cycle regulation; carcinogenesis, induced; carcinogenesis, inhibited; carcinogenesis, altered; cell growth, inhibited; transcription, induced; transcription, altered; cell growth, induced; apoptosis, inhibited; transcription, inhibited; cell growth, altered | protein binding: ID2 (disrupted); E2F1 (disrupted); E2F1 (induced) | PMID 11641415; 11746527; 14676836; 15028555; 15619620; 17478427; 19225156; 21880723; 22279936; 23429262; 24466208; 31615938; 33139730; 33323381; 33556114; 33767437; 33793628; 34158578; 34247189; 35437308; 35513564; 36372230; 37129951; 37865915; 9315635
- R787 dimethylation: SPIPHIPrSPYKFPS | domain Rb_C | function: phosphorylation | process: cell cycle regulation; transcription, inhibited | PMID 25348716
- S788 phosphorylation: PIPHIPRsPYKFPSS | domain Rb_C | function: protein stabilization; molecular association, regulation | process: carcinogenesis, inhibited; cell growth, altered | protein binding: E2F1 (disrupted); TFDP1 (disrupted) | PMID 16360038; 37865915; 9315635
- S795 phosphorylation: SPYKFPSsPLRIPGG | domain Rb_C | function: protein stabilization; molecular association, regulation; activity, inhibited | process: cell cycle regulation; carcinogenesis, induced; carcinogenesis, inhibited; cell growth, induced; apoptosis, inhibited; cell growth, altered | protein binding: ARF1 (disrupted); E2F1 (disrupted); TFDP1 (disrupted) | PMID 14676836; 15028555; 15619620; 16007177; 16360038; 21478909; 33352782; 33931028; 37865915; 9190208; 9315635
- R798 dimethylation: KFPSSPLrIPGGNIY | domain Rb_C | function: phosphorylation | process: cell cycle regulation; transcription, inhibited | PMID 25348716
- S807 phosphorylation: PGGNIYIsPLKSPYK | domain Rb_C | function: protein stabilization; molecular association, regulation; phosphorylation | process: cell cycle regulation; carcinogenesis, induced; carcinogenesis, inhibited; carcinogenesis, altered; transcription, induced; transcription, altered; cell growth, induced; cell growth, altered | protein binding: ID2 (disrupted); E2F1 (disrupted); Abl iso2 (disrupted) | PMID 10969768; 15028555; 15619620; 16007177; 25698448; 32093423; 32094692; 33323381; 33556114; 34108622; 34209868; 34247189; 34462276; 35194151; 35235778; 35437308; 36603130; 37129951; 37865915; 38014992; 8626527; 9315635
- K810 monomethylation: NIYISPLkSPYKISE | domain Rb_C | function: molecular association, regulation; protein conformation; phosphorylation | process: cell cycle regulation; DNA repair, induced; carcinogenesis, inhibited; cell growth, inhibited; transcription, induced; transcription, inhibited | protein binding: PHF20L1 (induced); MYST1 (induced); 53BP1 (induced) | note: PHF20L1 shows more specificity for RbK810me1 | PMID 21119616; 25049398; 28841214
- K810 dimethylation: NIYISPLkSPYKISE | domain Rb_C | function: molecular association, regulation | process: cell cycle regulation; DNA repair, induced; carcinogenesis, inhibited; cell growth, inhibited | protein binding: PHF20L1 (induced); 53BP1 (induced) | PMID 25049398; 28841214
- S811 phosphorylation: IYISPLKsPYKISEG | domain Rb_C | function: protein degradation; protein stabilization; molecular association, regulation; ubiquitination; phosphorylation | process: cell cycle regulation; carcinogenesis, induced; carcinogenesis, inhibited; carcinogenesis, altered; transcription, induced; transcription, altered; cell growth, induced; cell growth, altered | protein binding: ID2 (disrupted); E2F1 (disrupted); SETDB1 (disrupted); Abl iso2 (disrupted) | PMID 10969768; 15028555; 15619620; 16007177; 25698448; 32093423; 32094692; 33323381; 33556114; 34108622; 34209868; 34247189; 35194151; 35235778; 35437308; 36603130; 36637424; 37129951; 37865915; 38014992; 8626527; 9315635
- T821 phosphorylation: KISEGLPtPTKMTPR | domain Rb_C | function: activity, induced; protein stabilization; acetylation; molecular association, regulation | process: cell cycle regulation; carcinogenesis, induced; carcinogenesis, inhibited; cell growth, induced; apoptosis, inhibited; transcription, induced; cell growth, altered | protein binding: Elf-1 (disrupted); E2F1 (disrupted); SP1 (induced); Rb (induced); TFDP1 (disrupted); HDAC5 (disrupted) | other binding: DNA (disrupted) | PMID 16360038; 21880723; 22895174; 33352782; 33419772; 34158578; 36047562; 37865915; 8626527; 9315635
- T826 phosphorylation: LPTPTKMtPRSRILV | domain Rb_C | function: protein stabilization; molecular association, regulation | process: cell cycle regulation; carcinogenesis, induced; carcinogenesis, inhibited; cell growth, induced; apoptosis, inhibited; transcription, induced; cell growth, altered | protein binding: Elf-1 (disrupted); E2F1 (disrupted); Rb (induced); TFDP1 (disrupted) | other binding: DNA (disrupted) | PMID 16360038; 33352782; 34158578; 36047562; 37865915; 8626527; 9315635
- S838 phosphorylation: ILVSIGEsFGTSEKF | domain Rb_C | function: molecular association, regulation | process: cell cycle regulation; chromatin organization, altered; signaling pathway regulation | protein binding: E2F2 (induced); E2F1 (induced) | other binding: DNA (disrupted) | note: TCR signaling | PMID 33219128
- T841 phosphorylation: SIGESFGtSEKFQKI | domain Rb_C | function: molecular association, regulation | process: cell cycle regulation; chromatin organization, altered; signaling pathway regulation | protein binding: E2F2 (induced); E2F1 (induced) | other binding: DNA (disrupted) | note: TCR signaling | PMID 33219128
- K873 acetylation: SNPPKPLkKLRFDIE | domain Rb_C | function: molecular association, regulation; intracellular localization; phosphorylation | process: cell cycle regulation; cell differentiation, induced; transcription, induced | protein binding: E2F1 (disrupted); MDM2 (induced) | PMID 11433299; 15044952; 16374512
- K874 acetylation: NPPKPLKkLRFDIEG | domain Rb_C | function: molecular association, regulation; intracellular localization; phosphorylation | process: cell cycle regulation; cell differentiation, induced; transcription, induced | protein binding: E2F1 (disrupted); MDM2 (induced) | PMID 11433299; 15044952; 16374512

Protein: RB1 (RB transcriptional corepressor 1)
Protein type: Nuclear receptor co-regulator; Oncoprotein; Transcription, coactivator/corepressor; Tumor suppressor
UniProt: P06400
